Candidate Homo sapiens genes, from OCR of the figure and alias matching: ME1, KEAP1, KRAS

Caption: Metabolic mechanisms of therapeutic resistance in PDA. (A) Cell-autonomous mechanisms of therapeutic resistance. PDAC cells enhance the production of nucleic acids from glucose through the pentose phosphate pathway (PPP) to promote resistance to gemcitabine. Macropinocytosis and autophagy provide nutrients (e.g. Fe2+, amino acids) to support biosynthesis and survival. Autophagy also removes MHC-I from the cell surface to impair recognition by the antitumor immune system. Malic enzyme 1 (ME1)-derived NADPH and the nuclear factor erythroid 2-related factor 2 (NRF2) pathway promote resistance to reactive oxygen species (ROS). NRF2 is transcriptionally activated by mutant KRAS and post-translationally stabilized by the ataxia-telangiectasia group D-associated protein (ATDC)-mediated binding and inhibition of Kelch-like ECH-associated protein 1 (KEAP1). (B) Tumor microenvironment-mediated mechanisms of therapeutic resistance. Deoxycytidine (dC) derived from cancer-associated fibroblasts (CAFs) and tumor-associated macrophages (TAMs) promotes resistance to gemcitabine. Pyruvate derived from CAFs and circulating asparagine (Asn) promote resistance to mitochondrial inhibitors.
Paper: The biological underpinnings of therapeutic resistance in pancreatic cancer. Gregory L. Beatty, et al. Genes Dev. 2021 Jul 1;35(13-14):940-962. PMC8247606, F2
Pathway figure: Biological underpinnings of therapeutic resistance in pancreatic cancer
